L-asparagine zwitterion
Type: small molecule
Organism: Homo sapiens
Identifier: CHEBI:58048

Targets:
1. L-asparagine zwitterion (small molecule) up-regulates the quantity of L-aspartate(1-) (small molecule) as its precursor. PMID 24657844